Drug: Allium chinense bulb (Non-JPS)
KEGG drug D10764
Also called: Allii chinensis bulbus

Properties
  Source: Allium chinense G.Don

Efficacy
  Antitussive, Expectorant, Intestinal regulator, Stomachic

Classification
  Risk category of Japanese OTC drugs > Third-class OTC drugs > Crude drugs > Allium chinense bulb
  Traditional Chinese Medicine in Japan > Crude drugs > Drugs for Qi > Drugs for regulating Qi
  Crude drugs > Monocot plants > Liliaceae (lily family)
  Drugs listed in the Japanese Pharmacopoeia > Crude drugs (non-JPS)

Comment
  Liliaceae (lily family) Allium chinense bulb

Cross-references
  PubChem: 310920482
